MNXR206057: reaction in the MetaNetX namespace

Reaction: beta-D-mannose 6-phosphate [side 1] = beta-D-mannose 6-phosphate [side 2]
Mass and charge balanced. Transport between compartments.
Compounds:
- beta-D-mannose 6-phosphate (MNXM1103551; chebi:49728), C6H13O9P, charge 0, SMILES O=P(O)(O)OC[C@H]1O[C@@H](O)[C@@H](O)[C@@H](O)[C@@H]1O

The same reaction in each source database:
- VMH MAN6Ptex: D-Mannose 6-phosphate [extracellular] => D-Mannose 6-phosphate [periplasm]
